Corynebacterium tuberculostearicum strain DSM 44922 (BioModels MODEL2407310001): Arginine and proline metabolism
Organism: Corynebacterium tuberculostearicum
25 reactions and 16 genes.
The model assigns no subsystems; reactions are grouped by the KEGG pathway of their KEGG reaction, so a group may be only a fragment of its pathway.

reaction | equation | compartment | EC | gene rule | PMID
Acetylglutamate kinase | N-Acetyl-L-glutamate + ATP → N-Acetyl-L-glutamyl 5-phosphate + ADP | cytosol | 2.7.2.8 | - | -
N-acetyl-g-glutamyl-phosphate reductase | N-Acetyl-L-glutamate 5-semialdehyde + Nicotinamide adenine dinucleotide phosphate + Phosphate ⇌ N-Acetyl-L-glutamyl 5-phosphate + H+ + Nicotinamide adenine dinucleotide phosphate - reduced | cytosol | 1.2.1.38 | - | -
Acetylornithine deacetylase | N2-Acetyl-L-ornithine + H2O → Acetate + Ornithine | cytosol | 3.5.1.14, 3.5.1.16 | WP_005326385.1 or WP_179387439.1 | -
Ornithine carbamoyltransferase | Carbamoyl phosphate + Ornithine ⇌ L-Citrulline + H+ + Phosphate | cytosol | 2.1.3.3 | WP_179386458.1 | -
Argininosuccinate synthase | L-Aspartate + ATP + L-Citrulline → AMP + N(omega)-(L-Arginino)succinate + H+ + Diphosphate | cytosol | 6.3.4.5 | WP_179386460.1 | -
Argininosuccinate lyase | N(omega)-(L-Arginino)succinate ⇌ L-Arginine + Fumarate | cytosol | 4.3.2.1 | WP_179386461.1 | -
Ornithine cyclodeaminase | Ornithine ⇌ Ammonium + L-Proline | cytosol | 4.3.1.12 | WP_179386463.1 | -
Proline dehydrogenase | Flavin adenine dinucleotide oxidized + L-Proline → 1-Pyrroline-5-carboxylate + Flavin adenine dinucleotide reduced + H+ | cytosol | 1.5.-.-, 1.5.99.8 | WP_179387054.1 | -
1-pyrroline-5-carboxylate dehydrogenase | 1-Pyrroline-5-carboxylate + 2 H2O + Nicotinamide adenine dinucleotide → L-Glutamate + H+ + Nicotinamide adenine dinucleotide - reduced | cytosol | 1.2.1.88, 1.5.1.12 | WP_179387054.1 | -
Acetylornithine transaminase | N2-Acetyl-L-ornithine + 2-Oxoglutarate ⇌ N-Acetyl-L-glutamate 5-semialdehyde + L-Glutamate | cytosol | 2.6.1.11 | WP_179386457.1 | -
Glutamine synthetase | ATP + L-Glutamate + Ammonium → ADP + L-Glutamine + H+ + Phosphate | cytosol | 6.3.1.2 | WP_150850861.1 or WP_179386748.1 | -
Glutaminase | L-Glutamine + H2O → L-Glutamate + Ammonium | cytosol | 1.4.1.13, 1.4.7.1, 3.5.1.2, 3.5.1.38, 4.3.3.6, 6.3.4.2, 6.3.5.2, 6.3.5.4, 6.3.5.5 | WP_179386910.1 or I6I74_RS04810 [WP_179387138_1] | -
Glutamate 5-kinase | ATP + L-Glutamate → ADP + L-Glutamate 5-phosphate | cytosol | 2.7.2.11 | WP_179386874.1 | -
Glutamate-5-semialdehyde dehydrogenase | L-Glutamate 5-phosphate + H+ + Nicotinamide adenine dinucleotide phosphate - reduced → L-Glutamate 5-semialdehyde + Nicotinamide adenine dinucleotide phosphate + Phosphate | cytosol | 1.2.1.41 | WP_179386871.1 | -
L-glutamate 5-semialdehyde dehydratase (spontaneous) | L-Glutamate 5-semialdehyde → 1-Pyrroline-5-carboxylate + H2O + H+ | cytosol | - | none (spontaneous) | -
Pyrroline-5-carboxylate reductase | 1-Pyrroline-5-carboxylate + 2 H+ + Nicotinamide adenine dinucleotide phosphate - reduced → Nicotinamide adenine dinucleotide phosphate + L-Proline | cytosol | 1.5.1.2 | WP_179387332.1 | -
Pyrroline-5-carboxylate reductase(nadh) | 1-Pyrroline-5-carboxylate + 2 H+ + Nicotinamide adenine dinucleotide - reduced → Nicotinamide adenine dinucleotide + L-Proline | cytosol | 1.5.1.2, 1.5.99.8 | WP_179387332.1 | -
Ornithine transaminase | 2-Oxoglutarate + Ornithine ⇌ L-Glutamate 5-semialdehyde + L-Glutamate | cytosol | 2.6.1.13 | WP_179386457.1 | -
PUTA3 | L-Glutamate 5-semialdehyde + H2O + Nicotinamide adenine dinucleotide → L-Glutamate + 2 H+ + Nicotinamide adenine dinucleotide - reduced | cytosol | 1.2.1.88, 1.5.1.12 | WP_179387054.1 | -
Glutamate dehydrogenase (NADP) | L-Glutamate + H2O + Nicotinamide adenine dinucleotide phosphate ⇌ 2-Oxoglutarate + H+ + Nicotinamide adenine dinucleotide phosphate - reduced + Ammonium | cytosol | 1.4.1.13, 1.4.1.3, 1.4.1.4 | WP_040425289.1 | -
Trans-4-Hydroxy-L-proline:NAD+ 5-oxidoreductase Arginine and proline metabolism EC:1.5.1.2 | Trans 4 Hydroxy L proline + Nicotinamide adenine dinucleotide ⇌ L 1 Pyrroline 3 hydroxy 5 carboxylate + 2 H+ + Nicotinamide adenine dinucleotide - reduced | cytosol | 1.5.1.12, 1.5.1.2 | WP_179387054.1 | -
L-1-pyrroline-3-hydroxy-5-carboxylate dehydrogenase | L 1 Pyrroline 3 hydroxy 5 carboxylate + 2 H2O + Nicotinamide adenine dinucleotide → L erythro 4 Hydroxyglutamate + H+ + Nicotinamide adenine dinucleotide - reduced | cytosol | 1.2.1.88, 1.5.1.12 | WP_179387054.1 | -
4HGLSD | L 4 Hydroxyglutamate semialdehyde + H2O + Nicotinamide adenine dinucleotide ⇌ L erythro 4 Hydroxyglutamate + 2 H+ + Nicotinamide adenine dinucleotide - reduced | cytosol | 1.2.1.88 | WP_179387054.1 | -
PHCHGS | L 1 Pyrroline 3 hydroxy 5 carboxylate + H2O + H+ ⇌ L 4 Hydroxyglutamate semialdehyde | cytosol | - | - | -
Urea carboxylase | ATP + Bicarbonate + Urea ⇌ ADP + Allophanate + H+ + Phosphate | cytosol | 6.3.4.6 | - | -

Genes: WP_179387054.1, WP_005326385.1, WP_179387439.1, WP_179386457.1, WP_179386461.1, WP_179386460.1, WP_179386871.1, WP_150850861.1, WP_179386748.1, WP_179386874.1, WP_040425289.1, WP_179386910.1, I6I74_RS04810, WP_179386458.1, WP_179386463.1, WP_179387332.1